Pathway: peptidoglycan biosynthesis
Organism: Anaplasma centrale

Class: Cell wall biogenesis

Member: D-alanine--D-alanine ligase, gene ddl, UniProt P35660, EC 6.3.2.4
  2 D-alanine + ATP = D-alanyl-D-alanine + ADP + phosphate + H(+) [RHEA:11224]
  Cofactors: Mg(2+), Mn(2+)
  Location: Cytoplasm
  Function: Cell wall formation.
